SAL2, ["3'(2'),5'-bisphosphate nucleotidase"] (Arabidopsis thaliana)

Lipid-related gene in the LIPID MAPS Proteome Database (LMP011252). Gene ID 836521. UniProt O49623.

Synonyms: ATSAL2; MBM17.10; MBM17_10; SAL2
EC Number: 3.1.3.7
Catalytic Activity: 1D-myo-inositol 1,4-bisphosphate + H(2)O = 1D- myo-inositol 4-phosphate + phosphate.
Catalytic Activity: Adenosine 3',5'-bisphosphate + H(2)O = adenosine 5'-phosphate + phosphate.
Cofactor: Name=Mg(2+); Xref=ChEBI:CHEBI:18420;
Enzyme Regulation: Inhibited by Li(+) (IC(50)=10 millimolar), Na(+) (IC(50)=200 millimolar) and Ca(2+) (IC(50)=0.03 millimolar).
Function: Converts adenosine 3'-phosphate 5'-phosphosulfate (PAPS) to adenosine 5'-phosphosulfate (APS) and 3'(2')-phosphoadenosine 5'- phosphate (PAP) to AMP. May regulate the flux of sulfur in the sulfur-activation pathway by converting PAPS to APS (By similarity). Prevents both the toxicity of PAP on RNA processing enzymes as well as the product inhibition by PAP of sulfate conjugation. Is also able to hydrolyze inositol 1,4-bisphosphate. {ECO:0000250, ECO:0000269 PubMed:10205895}.
Pathway: Signal transduction; phosphatidylinositol signaling pathway.
Similarity: Belongs to the inositol monophosphatase family. {ECO:0000305}.
Tissue Specificity: Very low expression in roots, leaves, stems, flowers and siliques.
KEGG pathways: Inositol phosphate metabolism; Metabolic pathways; Phosphatidylinositol signaling system; Sulfur metabolism
GO function: 3'(2'),5'-bisphosphate nucleotidase activity (IDA); inositol-1,4-bisphosphate 1-phosphatase activity (IEA); inositol bisphosphate phosphatase activity (IDA); metal ion binding (IEA)
GO process: dephosphorylation (IDA); phosphatidylinositol phosphorylation (IEA); sulfur compound metabolic process (IEA)
Domains: 3(2),5 -bisphosphate nucleotidase HAL2; Inositol monophosphatase, metal-binding site; Inositol_monophosphatase